Category: Neuroendocrine cells
Organism: Homo sapiens
Source: PanglaoDB, cell type

Members (27):
1. ABHD2, ARHGDIG, ATXN1, CCDC85C, CCK, CLASP2, CXCL14, DPF1, DUSP26, FXYD7, GPR88, GRM5, MRTFB, NEGR1, NKX2-2, NPY, NRGN, PDE10A, PENK, PPP1R1B, PRSS12, SCN2B, SERPINI1, SFXN5, SPOCK1, SST, TAC1